A KEGG ortholog group

Reactions catalysed:
- Glycine + Tetrahydrofolate + NAD+ <=> 5,10-Methylenetetrahydrofolate + Ammonia + CO2 + NADH + H+ (R01221)

Pathways:
- Glycine, serine and threonine metabolism (map00260)
- Glyoxylate and dicarboxylate metabolism (map00630)
- One carbon pool by folate (map00670)
- Lipoic acid metabolism (map00785)
- Metabolic pathways (map01100)
- Biosynthesis of secondary metabolites (map01110)
- Carbon metabolism (map01200)

Modules:
- Photorespiration (M00532)

Diseases:
- Multiple mitochondrial dysfunctions syndrome (H01894)

This ortholog is glycine cleavage system H protein.
KEGG ortholog K02437
Symbol: gcvH, GCSH

Genes in model organisms:
- Homo sapiens (human): 124908081, GCSH
- Mus musculus (house mouse): Gcsh
- Drosophila melanogaster (fruit fly): ppl
- Caenorhabditis elegans (nematode): gcsh-1, gcsh-2
- Saccharomyces cerevisiae (budding yeast): GCV3
- Arabidopsis thaliana (thale cress): AT1G32470, AT2G35120, GDCH
- Escherichia coli K-12 MG1655: gcvH
- Bacillus subtilis subsp. subtilis 168: yusH
- Rattus norvegicus (rat): Gcsh, Gcshl1
- Danio rerio (zebrafish): gcshb, gcsha
- Schizosaccharomyces pombe (fission yeast): gcv3
- Oryza sativa japonica (Japanese rice): 4328441, 4341790, GDCSH
- Mycobacterium tuberculosis H37Rv: gcvH
- Pseudomonas aeruginosa PAO1: gcvH2, PA4796, gcvH1
- Synechocystis sp. PCC 6803: gcvH

Cross-references:
- COG: COG0509

References:
- Koyata H and Hiraga K. The glycine cleavage system: structure of a cDNA encoding human H-protein, and partial characterization of its gene in patients with hyperglycinemias. Am J Hum Genet 48:351-61 (1991) PMID:1671321
- Okamura-Ikeda K et al. Cloning and nucleotide sequence of the gcv operon encoding the Escherichia coli glycine-cleavage system. Eur J Biochem 216:539-48 (1993) PMID:8375392
- Foyer CH et al. Photorespiratory metabolism: genes, mutants, energetics, and redox signaling. Annu Rev Plant Biol 60:455-84 (2009) doi:10.1146/annurev.arplant.043008.091948
